Regulator: MEF2A
Type: protein
Organism: Homo sapiens
Identifier: Q02078
Protein name: Myocyte-specific enhancer factor 2A

Targets:
1. MEF2A up-regulates Myoblast_fusion (phenotype) (indirect). PMID 19725819
2. MEF2A up-regulates the activity of MYOD1 by binding. PMID 9418854
3. MEF2A increases the expression of MYF6 by transcriptional regulation. PMID 7739551
4. MEF2A increases the expression of MYH1 by transcriptional regulation. PMID 15728583
5. MEF2A increases the expression of MYH10 by transcriptional regulation. PMID 15728583
6. MEF2A increases the expression of MYH2 by transcriptional regulation. PMID 15728583
7. MEF2A increases the expression of SLC2A4 by transcriptional regulation (indirect). PMID 14630949